sep00621 in Staphylococcus epidermidis ATCC 12228
Subsystem of Genome-scale metabolic model of Staphylococcus epidermidis ATCC 12228 (BioModels MODEL2012220002), a genome-scale metabolic model of Staphylococcus epidermidis ATCC 12228. It holds 2 reactions and 1 gene.

1. 2hh24dd hydratase (2HH24DDH1)
   H2O + 2-Hydroxyhepta-2-4-dienedioate → 2,4-Dihydroxyhept-2-enedioate  (cytosol)
   Genes: NP_765911.1
   MetaNetX MNXR137939, MNXR81344

2. 2-oxopent-4-enoate hydratase (OP4ENH), EC 4.2.1.80
   H2O + 2-Oxopent-4-enoate → 4-Hydroxy-2-oxopentanoate  (cytosol)
   Genes: NP_765911.1
   Rhea 22580, 22581; KEGG R02601; MetaNetX MNXR126136, MNXR102198